Protein: Dag1 (dystroglycan 1)
Species: Mus musculus
Database: PhosphoSitePlus regulatory sites
Protein type: Cytoskeletal; Membrane protein, integral; Motility/polarity/chemotaxis
UniProt: Q62165

Modified sites with a known effect (1):
- Y890 phosphorylation: PYRSPPPyVPP____ | domain DAG1 | function: receptor internalization, induced; protein degradation; molecular association, regulation; intracellular localization | process: cytoskeletal reorganization | protein binding: Tks5 (induced) | PMID 12795607; 18982058; 22810924; 28591567; 28852008
